ORAI1 (Homo sapiens): relations recorded in PhosphoSitePlus

ORAI1 has its phosphorylation controlled by PRKACA [PMID 26269433, 31036819, 31652779]; PRKCB [PMID 20534587, 23144458, 31036819, 31652779, 35805121]; PRKG1 [PMID 26269433, 31036819, 31652779].